Kinetic measurements of one enzymatic reaction (part 1 of 2)
Acetobacter pasteurianus: alcohol dehydrogenase (EC 1.1.1.1). Source: Purification and characterization of two NAD-dependent alcohol dehydrogenases (ADHs) induced in the quinoprotein ADH-deficient mutant of Acetobacter pasteurianus SKU1108 (PMID 12834271).
  Ethanol + NAD+ => NADH + Acetaldehyde + H+; pH 8.5, 25 °C; concentration(Ethanol) 0 to 0.1 M, Km(Ethanol) 0.0023 M, concentration(NAD+) 0.0001 M, Vmax 0.00015 mol s^-1 g^-1
  Acetaldehyde + H+ + NADH => NAD+ + Ethanol; rate law Substrate inhibition; pH 5.5, 25 °C; Km(Acetaldehyde) 0.0003 M, concentration(Acetaldehyde) 0 to 0.01 M, Ki(Acetaldehyde) 0.0573 M, concentration(NADH) 0.0001 M, Vmax 0.00625 mol s^-1 g^-1
  NAD+ + Ethanol => H+ + Acetaldehyde + NADH; pH 8.5, 25 °C; concentration(Ethanol) 0.1 M, concentration(NAD+) 0 to 0.0001 M, Vmax 0.0009317 mol s^-1 g^-1, Km(NAD+) 0.0012 M
  NADH + H+ + Acetaldehyde => Ethanol + NAD+; pH 5.5, 25 °C; Vmax 0.008333 mol s^-1 g^-1, Km(NADH) 0.0002 M, concentration(Acetaldehyde) 0.1 M, concentration(NADH) 0 to 0.0001 M
  NAD+ + Ethanol => Acetaldehyde + H+ + NADH; pH 8.5, 25 °C; concentration(NAD+) 0.0001 M, concentration(Ethanol) 0 to 0.1 M, Km(Ethanol) 0.0073 M, Vmax 6.667e-07 mol s^-1 g^-1
  Acetaldehyde + NADH + H+ => Ethanol + NAD+; pH 6, 25 °C; Km(Acetaldehyde) 0.024 M, concentration(NADH) 0.0001 M, concentration(Acetaldehyde) 0 to 0.1 M, Vmax 0.0037 mol s^-1 g^-1
  Ethanol + NAD+ => NADH + H+ + Acetaldehyde; pH 8.5, 25 °C; Km(NAD+) 4e-05 M, concentration(NAD+) 0 to 0.0001 M, concentration(Ethanol) 0.1 M, Vmax 8.333e-07 mol s^-1 g^-1
  H+ + Acetaldehyde + NADH => NAD+ + Ethanol; pH 6, 25 °C; Vmax 0.0015 mol s^-1 g^-1, concentration(NADH) 0 to 0.0001 M, Km(NADH) 3e-05 M, concentration(Acetaldehyde) 0.1 M
Bacillus methanolicus: methanol dehydrogenase (EC 1.1.1.244), mdh (P31005). Source: Purification and characterization of an activator protein for methanol dehydrogenase from thermotolerant Bacillus spp (PMID 1995643).
  Ethanol + NAD+ => NADH + Acetaldehyde + H+; cofactor Mg2+; rate law Michaelis-Menten; pH 9.5, 50 °C; Vmax 2.167e-05 katal g^-1, concentration(Ethanol) 0 to 0.2 M, concentration(NAD+) 0.002 M, concentration(Mg2+) 0.005 M, Km(Ethanol) 0.0007 M
  NAD+ + Ethanol => NADH + H+ + Acetaldehyde; cofactor Mg2+; rate law Michaelis-Menten; pH 9.5, 50 °C; concentration(NAD+) 0.002 M, concentration(Ethanol) 0 to 0.2 M, Vmax 6.167e-05 katal g^-1, concentration(Mg2+) 0.005 M, Km(Ethanol) 0.094 M, kcat/Km(Ethanol) 28 M^-1 s^-1
Bacillus methanolicus: methanol dehydrogenase (EC 1.1.1.244), mdh (P31005), act (Q8KP10), mdh (P31005). Source: Purification and characterization of an activator protein for methanol dehydrogenase from thermotolerant Bacillus spp (PMID 1995643).
  Ethanol + NAD+ => H+ + NADH + Acetaldehyde; cofactor Mg2+; rate law Biphasic; pH 9.5, 50 °C; Vmax 0.0003 katal g^-1, Km(Ethanol) 0.003 M, concentration(Mg2+) 0.005 M, Vmax 3.5e-05 katal g^-1, kcat/Km(Ethanol) 226 M^-1 s^-1, concentration(NAD+) 0.002 M, concentration(Ethanol) 0 to 0.2 M, Km(Ethanol) 0.057 M, kcat/Km(Ethanol) 502 M^-1 s^-1
Cavia porcellus: carbonyl reductase (NADPH) (EC 1.1.1.184). Source: Purification and characterization of a novel pyrazole-sensitive carbonyl reductase in guinea pig lung (PMID 6753749).
  Acetaldehyde + NADH => NAD+ + Ethanol; tissue lung; rate law Michaelis-Menten; pH 6, 25 °C; Km(Acetaldehyde) 0.0051 M, Vmax 0.0002687 katal g^-1, concentration(NADH) 8e-05 M
Coturnix coturnix japonica: alcohol dehydrogenase (EC 1.1.1.1), ADH1 (P19631). Source: Characterization of Coturnix quail liver alcohol dehydrogenase enzymes (PMID 2789998).
  Ethanol + NAD+ => NADH + Acetaldehyde + H+; tissue liver; inhibited by Fomepizole; rate law Michaelis-Menten; pH 10, 25 °C; kcat 4.917 s^-1, concentration(NAD+) 0.0026 M, Km(Ethanol) 0.0041 M, kcat/Km(Ethanol) 1183 M^-1 s^-1, Ki(Fomepizole) 4.3e-07 M
  NAD+ + Ethanol => H+ + Acetaldehyde + NADH; tissue liver; rate law Michaelis-Menten; pH 10, 25 °C; Km(NAD+) 0.00019 M, kcat/Km(NAD+) 2.45e+04 M^-1 s^-1, kcat 4.667 s^-1, concentration(Ethanol) 0.033 M
  Ethanol + NAD+ => H+ + Acetaldehyde + NADH; tissue liver; inhibited by Fomepizole; rate law Michaelis-Menten; pH 10, 25 °C; Km(Ethanol) 0.0081 M, kcat 6.633 s^-1, kcat/Km(Ethanol) 816.7 M^-1 s^-1, Ki(Fomepizole) 3.35e-07 M, concentration(NAD+) 0.0026 M
  Ethanol + NAD+ => NADH + Acetaldehyde + H+; tissue liver; rate law Michaelis-Menten; pH 10, 25 °C; Km(NAD+) 0.00023 M, kcat/Km(NAD+) 2.683e+04 M^-1 s^-1, concentration(Ethanol) 0.033 M, kcat 6.183 s^-1
Cupriavidus necator: alcohol dehydrogenase (EC 1.1.1.1).
  Acetaldehyde + H+ + NADH => NAD+ + Ethanol; rate law Michaelis-Menten; pH 5.8, 30 °C; concentration(unknown compound) 7e-05 to 0.0002 mg/ml, Km(Acetaldehyde) 0.00067 M
  Acetaldehyde + H+ + NADH => NAD+ + Ethanol; rate law Michaelis-Menten; pH 5.8, 30 °C; concentration(unknown compound) 7e-05 to 0.0002 mg/ml, Km(NADH) 1.1e-05 M
  NAD+ + Ethanol => H+ + NADH + Acetaldehyde; rate law Michaelis-Menten; pH 9.2, 30 °C; Km(Ethanol) 0.005 M, concentration(unknown compound) 7e-05 to 0.0002 mg/ml
  NAD+ + Ethanol => H+ + NADH + Acetaldehyde; rate law Michaelis-Menten; pH 9.2, 30 °C; concentration(unknown compound) 7e-05 to 0.0002 mg/ml, Km(NAD+) 9e-06 M
  H+ + NADH + Acetaldehyde => Ethanol + NAD+; rate law Uncompetitive inhibition; pH 5.8, 30 °C; Ki(2-Mercaptoethanol) 7.5e-05 M, concentration(2-Mercaptoethanol) 3.5e-06 to 0.0005 M, concentration(NADH) 6e-06 to 8e-05 M, concentration(unknown compound) 7e-05 to 0.0002 mg/ml, concentration(Acetaldehyde) 0.003 M
  Acetaldehyde + NADH + H+ => Ethanol + NAD+; rate law Uncompetitive inhibition; pH 5.8, 30 °C; Ki(2-Mercaptoethanol) 9e-05 M, concentration(NADH) 8e-05 M, concentration(2-Mercaptoethanol) 3.5e-06 to 0.0005 M, concentration(unknown compound) 7e-05 to 0.0002 mg/ml, concentration(Acetaldehyde) 0.0001 to 0.003 M
  Ethanol + NAD+ => H+ + NADH + Acetaldehyde; rate law Uncompetitive inhibition; pH 9.2, 30 °C; Ki(2-Mercaptoethanol) 0.000105 M, concentration(NAD+) 1.2e-05 to 0.00018 M, concentration(2-Mercaptoethanol) 3.5e-06 to 0.0005 M, concentration(Ethanol) 0.06 M, concentration(unknown compound) 7e-05 to 0.0002 mg/ml
  Ethanol + NAD+ => Acetaldehyde + H+ + NADH; rate law Mixed noncompetitive inhibition; pH 9.2, 30 °C; concentration(Ethanol) 0.001 to 0.03 M, Ki(2-Mercaptoethanol) 0.000105 M, concentration(NAD+) 0.0003 M, concentration(2-Mercaptoethanol) 3.5e-06 to 0.0005 M, Ki(2-Mercaptoethanol) 5e-06 M, concentration(unknown compound) 7e-05 to 0.0002 mg/ml
Danio rerio: alcohol dehydrogenase (EC 1.1.1.1), adh8a (Q6P0S5). Source: Two zebrafish alcohol dehydrogenases share common ancestry with mammalian class I, II, IV, and V alcohol dehydrogenase genes but have distinct functional characteristics (PMID 15231826).
  Ethanol + NAD+ => NADH + H+ + Acetaldehyde; rate law Michaelis-Menten; recombinant; pH 7.4, 28 °C; concentration(NAD+) 0.001 M, Km(Ethanol) 0.0007 M, concentration(unknown compound) 0.025 mg/ml, Vmax 2.233e-07 mol s^-1 g^-1, concentration(Ethanol) 2.5e-05 to 0.02 M
Desulfovibrio gigas: alcohol dehydrogenase (EC 1.1.1.1), Q9R593. Source: Purification and characterization of an oxygen-labile, NAD-dependent alcohol dehydrogenase from Desulfovibrio gigas (PMID 8491707).
  Ethanol + NAD+ => Acetaldehyde + H+ + NADH; pH 9, 30 °C; Km(Ethanol) 0.00015 M, Km(NAD+) 7.4e-05 M, concentration(Ethanol) 0 to 0.01 M, concentration(NAD+) 0 to 0.005 M
  Acetaldehyde + H+ + NADH => Ethanol + NAD+; pH 7.5, 30 °C; concentration(NADH) 0 to 0.0002 M, Km(NADH) 2e-05 M, Km(Acetaldehyde) 0.0018 M, concentration(Acetaldehyde) 0 to 0.002 M
Drosophila lebanonensis: alcohol dehydrogenase (EC 1.1.1.1).
  NAD+ + Ethanol => H+ + Acetaldehyde + NADH; recombinant; pH 9.5, 23.5 °C; kcat 2.3 s^-1, kcat/Km(Ethanol) 370 M^-1 s^-1, concentration(Ethanol) 5e-05 to 0.1 M, concentration(NAD+) 0.0005 M, Km(Ethanol) 0.0062 M
  NAD+ + Ethanol => H+ + Acetaldehyde + NADH; recombinant; pH 9.5, 23.5 °C; concentration(NAD+) 0.0005 M, kcat 2.4 s^-1, rate const. 2.2e+05 M^-1 s^-1, Km(Ethanol) 0.006 M, concentration(Ethanol) 0.001 M, rate const. 5.1 s^-1, Km(NAD+) 1.1e-05 M
  Ethanol + NAD+ => NADH + H+ + Acetaldehyde; rate law Competitive inhibition; recombinant; pH 8.5, 23.5 °C; Ki(Pyrazole) 1.68e-05 M, concentration(Ethanol) 0.002 to 0.1 M, concentration(NAD+) 0.0005 M
  Ethanol + NAD+ => Acetaldehyde + NADH + H+; rate law Competitive inhibition; recombinant; pH 9.5, 23.5 °C; concentration(Ethanol) 0.002 to 0.1 M, concentration(NAD+) 0.0005 M, Ki(Pyrazole) 1.41e-05 M
  Ethanol + NAD+ => NADH + Acetaldehyde + H+; rate law Competitive inhibition; recombinant; pH 9.5, 23.5 °C; concentration(NAD+) 0.0005 M, Ki(Isobutyramide) 0.0147 M, concentration(Ethanol) 0.002 to 0.1 M
  NAD+ + Ethanol => NADH + Acetaldehyde + H+; rate law Competitive inhibition; recombinant; pH 9.5, 23.5 °C; concentration(Ethanol) 0.002 to 0.1 M, Ki(2,2,2-Trifluoroethanol) 0.0025 M, concentration(NAD+) 0.0005 M
Drosophila lebanonensis: alcohol dehydrogenase (EC 1.1.1.1), Adh (P10807). Source: Biochemical properties of alcohol dehydrogenase from Drosophila lebanonensis (PMID 2943270).
  Ethanol + NAD+ => Acetaldehyde + H+ + NADH; inhibited by 2-Chloroethanol; rate law Competitive inhibition; recombinant; pH 9.5, 23.5 °C; Ki(2-Chloroethanol) 0.0056 M, concentration(NAD+) 0.0005 M, concentration(Ethanol) 0.002 to 0.1 M
Drosophila melanogaster: alcohol dehydrogenase (EC 1.1.1.1), Adh (P00334). Source: Substrate and inhibitor specificities of the thermostable alcohol dehydrogenase allozymes ADH-71k and ADH-FCh.D. of Drosophila melanogaster (PMID 7980388).
  NAD+ + Ethanol => NADH + Acetaldehyde + H+; inhibited by Pyrazole; rate law Competitive inhibition; pH 9.5, 23.5 °C; concentration(NAD+) 0.0005 M, Ki(Pyrazole) 4.9e-06 M
  NAD+ + Ethanol => H+ + Acetaldehyde + NADH; inhibited by Pyrazole; rate law Competitive inhibition; pH 8.5, 23.5 °C; Ki(Pyrazole) 5.8e-06 M, concentration(NAD+) 0.0005 M
  Ethanol + NAD+ => Acetaldehyde + NADH + H+; inhibited by Fomepizole; rate law Competitive inhibition; pH 9.5, 23.5 °C; Ki(Fomepizole) 7.8e-07 M, concentration(NAD+) 0.0005 M
  NAD+ + Ethanol => H+ + Acetaldehyde + NADH; inhibited by Fomepizole; rate law Competitive inhibition; pH 9.5, 23.5 °C; concentration(NAD+) 0.0005 M, Ki(Fomepizole) 7.5e-07 M
  NAD+ + Ethanol => Acetaldehyde + NADH + H+; inhibited by Pyrazole; rate law Competitive inhibition; pH 9.5, 23.5 °C; concentration(NAD+) 0.0005 M, Ki(Pyrazole) 3.7e-06 M
Equus caballus: alcohol dehydrogenase (EC 1.1.1.1), P00327. Source: Alpha-isoenzyme of alcohol dehydrogenase from monkey liver. Cloning, expression, mechanism, coenzyme, and substrate specificity (PMID 1618764).
  Ethanol + NAD+ => NADH + H+ + Acetaldehyde; tissue liver; rate law Random Bi Bi; pH 7.3, 30 °C; Km(Ethanol) 0.0008 M, concentration(Ethanol) 0.00055 to 0.005 M, kcat 7.8 s^-1, concentration(NAD+) 0.001 M
Equus caballus: alcohol dehydrogenase (EC 1.1.1.1), P00327. Source: Comparison of three classes of human liver alcohol dehydrogenase. Emphasis on different substrate binding pockets (PMID 2226453).
  Ethanol + NAD+ => NADH + H+ + Acetaldehyde; tissue liver; pH 10, 25 °C; Km(NAD+) 5.3e-05 M, kcat/Km(Ethanol) 3833 M^-1 s^-1, Km(Ethanol) 0.0022 M, kcat 8.333 s^-1
Equus caballus: alcohol dehydrogenase (EC 1.1.1.1), P00327, P00328, P00327. Source: Enhancement of the activity of horse liver alcohol dehydrogenase by modification of amino groups at the active sites (PMID 4314596).
  NAD+ + Ethanol => H+ + NADH + Acetaldehyde; tissue liver; inhibited by AMP; rate law Competitive inhibition; pH 9, 25 °C; Km(NAD+) 0.000557 ± 2.5e-05 M, concentration(Ethanol) 0.001 M, concentration(NAD+) 0 to 0.0005 M, Ki(AMP) 0.000415 ± 4e-05 M, concentration(unknown compound) 8.6e-09 to 2e-08 M, kcat 61 ± 5 s^-1
  Ethanol + NAD+ => H+ + Acetaldehyde + NADH; tissue liver; inhibited by 3-Acetylpyridine-adenine dinucleotide; rate law Competitive inhibition; pH 9, 25 °C; Km(NAD+) 0.000557 ± 2.5e-05 M, Ki(3-Acetylpyridine-adenine dinucleotide) 0.00195 ± 0.00014 M, concentration(Ethanol) 0.001 M, concentration(unknown compound) 8.6e-09 to 2e-08 M, kcat 61 ± 5 s^-1, concentration(NAD+) 0 to 0.0005 M
  NAD+ + Ethanol => Acetaldehyde + NADH + H+; tissue liver; inhibited by ADPribose; rate law Competitive inhibition; pH 9, 25 °C; concentration(unknown compound) 8.6e-09 to 2e-08 M, concentration(NAD+) 0 to 0.0005 M, Km(NAD+) 0.000557 ± 2.5e-05 M, concentration(Ethanol) 0.001 M, kcat 61 ± 5 s^-1, Ki(ADPribose) 0.000419 ± 1.2e-05 M
  Ethanol + NAD+ => NADH + H+ + Acetaldehyde; tissue liver; inhibited by ADP; rate law Competitive inhibition; pH 9, 25 °C; concentration(Ethanol) 0.001 M, concentration(unknown compound) 8.6e-09 to 2e-08 M, Km(NAD+) 0.000557 ± 2.5e-05 M, Ki(ADP) 0.00308 ± 0.00011 M, kcat 61 ± 5 s^-1, concentration(NAD+) 0 to 0.0005 M
  Ethanol + NAD+ => Acetaldehyde + NADH + H+; tissue liver; inhibited by 3-Acetylpyridine-adenine dinucleotide; rate law Competitive inhibition; pH 9, 25 °C; concentration(unknown compound) 1.4e-08 to 5.1e-08 M, concentration(NAD+) 0 to 0.0005 M, concentration(Ethanol) 0.00815 M, Ki(3-Acetylpyridine-adenine dinucleotide) 0.000128 ± 1e-05 M, Km(NAD+) 3.63e-05 ± 4.7e-06 M, kcat 4.9 ± 1 s^-1
  NAD+ + Ethanol => Acetaldehyde + H+ + NADH; tissue liver; inhibited by ADPribose; rate law Competitive inhibition; pH 9, 25 °C; concentration(NAD+) 0 to 0.0005 M, concentration(unknown compound) 1.4e-08 to 5.1e-08 M, Km(NAD+) 3.63e-05 ± 4.7e-06 M, kcat 4.9 ± 1 s^-1, concentration(Ethanol) 0.00815 M, Ki(ADPribose) 0.000117 ± 8.9e-06 M
  NAD+ + Ethanol => H+ + NADH + Acetaldehyde; tissue liver; rate law Ordered Bi Bi; kcat 4.9 ± 1 s^-1, Kd(Ethanol) 0.0111 ± 0.00078 M, Km(NAD+) 3.63e-05 ± 4.7e-06 M, concentration(unknown compound) 8.6e-09 to 2e-08 M, Kd(NAD+) 4.03e-05 ± 4.1e-06 M, Km(Ethanol) 0.000778 ± 4.4e-05 M
  NADH + H+ + Acetaldehyde => Ethanol + NAD+; tissue liver; rate law Ordered Bi Bi; concentration(unknown compound) 8.6e-09 to 2e-08 M, kcat 360 ± 16 s^-1, Kd(Acetaldehyde) 0.0194 ± 0.0024 M, Km(NADH) 0.000244 ± 1.3e-05 M, Kd(NADH) 8.26e-05 ± 3.2e-06 M, Km(Acetaldehyde) 0.00619 ± 0.00034 M
Equus caballus: alcohol dehydrogenase (EC 1.1.1.1), P00327, P00328, P00328. Source: Enhancement of the activity of horse liver alcohol dehydrogenase by modification of amino groups at the active sites (PMID 4314596).
  Ethanol + NAD+ => H+ + Acetaldehyde + NADH; tissue liver; inhibited by ADP; rate law Competitive inhibition; pH 9, 25 °C; Ki(ADP) 0.00319 ± 0.0003 M, concentration(NAD+) 0 to 0.0005 M, kcat 4.9 ± 1 s^-1, concentration(unknown compound) 1.4e-08 to 5.1e-08 M, concentration(Ethanol) 0.00815 M, Km(NAD+) 3.63e-05 ± 4.7e-06 M
  NAD+ + Ethanol => H+ + Acetaldehyde + NADH; tissue liver; inhibited by AMP; rate law Competitive inhibition; pH 9, 25 °C; concentration(NAD+) 0 to 0.0005 M, kcat 4.9 ± 1 s^-1, Km(NAD+) 3.63e-05 ± 4.7e-06 M, concentration(unknown compound) 1.4e-08 to 5.1e-08 M, concentration(Ethanol) 0.00815 M, Ki(AMP) 0.00038 ± 3.5e-05 M
  NAD+ + Ethanol => H+ + NADH + Acetaldehyde; tissue liver; rate law Ordered Bi Bi; pH 9, 25 °C; Km(Ethanol) 0.0041 ± 0.00041 M, Kd(Ethanol) 0.0201 ± 0.0027 M, kcat 61 ± 5 s^-1, concentration(unknown compound) 8.6e-09 to 2e-08 M, Km(NAD+) 0.000557 ± 2.5e-05 M, Kd(NAD+) 0.00215 ± 0.00011 M
  NADH + Acetaldehyde + H+ => NAD+ + Ethanol; tissue liver; rate law Ordered Bi Bi; Kd(Acetaldehyde) 0.000644 ± 7e-05 M, kcat 12 ± 2 s^-1, Km(NADH) 6.65e-06 ± 7.6e-07 M, concentration(unknown compound) 8.6e-09 to 2e-08 M, Km(Acetaldehyde) 0.00052 ± 4.3e-05 M, Kd(NADH) 6.67e-06 ± 7.5e-07 M
Equus caballus: alcohol dehydrogenase (EC 1.1.1.1), P00328. Source: Specificity of human alcohol dehydrogenase 1C*2 (gamma2gamma2) for steroids and simulation of the uncompetitive inhibition of ethanol metabolism (PMID 12604203).
  Ethanol + NAD+ => H+ + NADH + Acetaldehyde; tissue liver; rate law Michaelis-Menten; recombinant; pH 9, 30 °C; kcat 1 s^-1, concentration(NAD+) 0.00175 M, concentration(Ethanol) 0.55 M
Homo sapiens: alcohol dehydrogenase (EC 1.1.1.1).
  Ethanol + NAD+ => Acetaldehyde + NADH + H+; pH 7.5, 25 °C; concentration(NAD+) 0.0024 M, Km(Ethanol) 0.0053 M, concentration(Ethanol) 0.0001 to 0.1 M
  Ethanol + NAD+ => Acetaldehyde + H+ + NADH; pH 7.5, 25 °C; concentration(NAD+) 0.0024 M, concentration(Ethanol) 0.0001 to 0.1 M, Km(Ethanol) 0.0012 M
  NAD+ + Ethanol => Acetaldehyde + H+ + NADH; pH 7.5, 25 °C; Km(Ethanol) 0.00031 M, concentration(NAD+) 0.0024 M, concentration(Ethanol) 0.0001 to 0.1 M
  NAD+ + Ethanol => Acetaldehyde + NADH + H+; pH 8.5, 25 °C; concentration(NAD+) 0.001 M, Km(Ethanol) 0.00037 M
  NAD+ + Ethanol => H+ + Acetaldehyde + NADH; pH 8.5, 25 °C; Km(NAD+) 3.9e-05 M, concentration(Ethanol) 0.01 M
  Ethanol + NAD+ => H+ + Acetaldehyde + NADH; pH 10, 25 °C; concentration(NAD+) 0.001 M, Km(Ethanol) 0.00078 M
  Ethanol + NAD+ => Acetaldehyde + H+ + NADH; pH 10, 25 °C; Km(NAD+) 6.4e-05 M, concentration(Ethanol) 0.01 M
  Acetaldehyde + H+ + NADH => Ethanol + NAD+; pH 8.5, 25 °C; concentration(NADH) 0.0005 M, Km(Acetaldehyde) 0.00094 M
  H+ + NADH + Acetaldehyde => Ethanol + NAD+; pH 10, 25 °C; concentration(NADH) 0.0005 M, Km(Acetaldehyde) 0.00114 M
  H+ + NADH + Acetaldehyde => Ethanol + NAD+; pH 8.5, 25 °C; Km(NADH) 9.7e-06 M, concentration(Acetaldehyde) 0.02 M
  H+ + Acetaldehyde + NADH => NAD+ + Ethanol; pH 10, 25 °C; Km(NADH) 1.4e-05 M, concentration(Acetaldehyde) 0.02 M
  NAD+ + Ethanol => NADH + H+ + Acetaldehyde; rate law Michaelis-Menten; pH 10.5, 25 °C; concentration(NAD+) 0 to 0.0016 M, concentration(Ethanol) 0.0167 M, Km(NAD+) 5e-05 M, Vmax 6.667e-06 katal g^-1
Homo sapiens: alcohol dehydrogenase (EC 1.1.1.1), ADH1B (P00325). Source: Identification and characterisation of two allelic forms of human alcohol dehydrogenase 2 (PMID 11964133).
  NAD+ + Ethanol => H+ + Acetaldehyde + NADH; tissue leukocyte; recombinant; pH 7.5, 25 °C; kcat 0.1667 s^-1, Km(Ethanol) 0.009 M, kcat/Km(Ethanol) 18.33 M^-1 s^-1
  Ethanol + NAD+ => H+ + Acetaldehyde + NADH; tissue leukocyte; recombinant; pH 7.5, 25 °C; kcat 0.175 s^-1, Km(Ethanol) 0.0106 M, kcat/Km(Ethanol) 16.67 M^-1 s^-1
  NAD+ + Ethanol => Acetaldehyde + NADH + H+; tissue leukocyte; recombinant; pH 7.5, 25 °C; Km(NAD+) 6.3e-05 M, concentration(Ethanol) 0.05 M
  NAD+ + Ethanol => H+ + NADH + Acetaldehyde; tissue leukocyte; recombinant; pH 7.5, 25 °C; Km(NAD+) 7.4e-05 M, concentration(Ethanol) 0.05 M
  Ethanol + NAD+ => NADH + H+ + Acetaldehyde; tissue leukocyte
  NAD+ + Ethanol => H+ + NADH + Acetaldehyde; tissue leukocyte
Homo sapiens: alcohol dehydrogenase (EC 1.1.1.1), ADH1B (P00325). Source: A single-residue exchange gives human recombinant beta beta alcohol dehydrogenase gamma gamma isozyme properties (PMID 1572355).
  NAD+ + Ethanol => H+ + NADH + Acetaldehyde; tissue liver; recombinant; pH 10, 25 °C; kcat 0.1833 s^-1, Km(Ethanol) 0.0011 M, concentration(NAD+) 0.0024 M, kcat/Km(Ethanol) 16.67 M^-1 s^-1
  Ethanol + NAD+ => NADH + H+ + Acetaldehyde; tissue liver; recombinant; pH 7.5, 25 °C; kcat/Km(Ethanol) 1400 M^-1 s^-1, Km(Ethanol) 0.0001 M, concentration(NAD+) 0.0024 M, kcat 0.14 s^-1
  Ethanol + NAD+ => Acetaldehyde + H+ + NADH; tissue liver
  Ethanol + NAD+ => H+ + NADH + Acetaldehyde; tissue liver
  Ethanol + NAD+ => Acetaldehyde + H+ + NADH; tissue liver; rate law Substrate inhibition; recombinant; pH 7.5, 25 °C; concentration(Ethanol) 1e-05 to 0.05 M, concentration(NAD+) 0.0024 M, Km(Ethanol) 0.00013 ± 3e-05 M, Ki(Ethanol) 0.04 ± 0.001 M, Vmax 0.2 ± 0.08333 mol s^-1 mol^-1
  Ethanol + NAD+ => H+ + Acetaldehyde + NADH; tissue liver
  NAD+ + Ethanol => Acetaldehyde + H+ + NADH; tissue liver; inhibited by Testosterone
  Ethanol + NAD+ => NADH + H+ + Acetaldehyde; tissue liver; inhibited by Testosterone
Homo sapiens: alcohol dehydrogenase (EC 1.1.1.1), ADH1B (P00325). Source: Comparison of three classes of human liver alcohol dehydrogenase. Emphasis on different substrate binding pockets (PMID 2226453).
  NAD+ + Ethanol => NADH + Acetaldehyde + H+; tissue liver; pH 10, 25 °C; Km(Ethanol) 0.0012 M, Km(NAD+) 3.7e-05 M, kcat 0.5833 s^-1, kcat/Km(Ethanol) 483.3 M^-1 s^-1
Homo sapiens: alcohol dehydrogenase (EC 1.1.1.1), ADH1B (P00325). Source: Purification and steady-state kinetic characterization of human liver beta 3 beta 3 alcohol dehydrogenase (PMID 2819035).
  NAD+ + Ethanol => Acetaldehyde + NADH + H+; tissue liver; rate law Sequential ordered Bi Bi; pH 7.5, 25 °C; Vmax/Km(Ethanol) 0.003667 katal M^-1 g^-1, Ki(NAD+) 0.0023 ± 0.0003 M, concentration(NAD+) 0 to 0.0048 M, Vmax 0.0001317 ± 2.333e-05 katal g^-1, Km(Ethanol) 0.036 ± 0.003 M, Km(NAD+) 0.00071 ± 0.00013 M, Ki(NADH) 5.6e-05 M, concentration(Ethanol) 0.002 to 0.2 M
  NADH + Acetaldehyde + H+ => Ethanol + NAD+; tissue liver; rate law Michaelis-Menten; pH 7.5, 25 °C; Km(Acetaldehyde) 0.0034 ± 0.0015 M, concentration(Acetaldehyde) 0.001 to 0.02 M, concentration(NADH) 0.0004 M, Vmax 0.001067 ± 0.0003 katal g^-1
  NADH + Acetaldehyde + H+ => NAD+ + Ethanol; tissue liver; rate law Michaelis-Menten; pH 7.5, 25 °C; concentration(NADH) 0 to 0.0048 M, Vmax 0.001067 ± 0.0003 katal g^-1, concentration(Acetaldehyde) 0.02 M, Km(NADH) 0.00026 ± 8.7e-05 M
  NAD+ + Ethanol => H+ + NADH + Acetaldehyde; tissue liver; inhibited by Fomepizole; rate law Competitive inhibition; pH 7.5, 25 °C; Ki(Fomepizole) 2e-06 M
  NAD+ + Ethanol => Acetaldehyde + H+ + NADH; tissue liver; rate law Michaelis-Menten; pH 7.5, 25 °C; concentration(Ethanol) 0.002 to 0.2 M, Km(Ethanol) 0.00084 M, concentration(NAD+) 0.0024 M, Vmax 0.0001433 katal g^-1, Vmax/Km(Ethanol) 0.1667 katal M^-1 g^-1
  NAD+ + Ethanol => NADH + H+ + Acetaldehyde; tissue liver; rate law Michaelis-Menten; pH 7.5, 25 °C; concentration(NAD+) 0.0024 M, Km(Ethanol) 2.2e-05 M, Vmax/Km(Ethanol) 0.065 katal M^-1 g^-1, Vmax 1.417e-06 katal g^-1, concentration(Ethanol) 0 to 0.2 M
  NAD+ + Ethanol => Acetaldehyde + NADH + H+; tissue liver; rate law Sequential ordered Bi Bi; pH 7.5, 25 °C; concentration(Ethanol) 0 to 0.2 M, Ki(NAD+) 0.00034 M, Km(NAD+) 0.00018 M, concentration(NAD+) 0 to 0.0024 M, Vmax 0.0001433 katal g^-1, Vmax/Km(Ethanol) 0.1667 katal M^-1 g^-1, Km(Ethanol) 0.00084 M
  Ethanol + NAD+ => Acetaldehyde + NADH + H+; tissue liver; rate law Sequential ordered Bi Bi; pH 7.5, 25 °C; Km(Ethanol) 2.2e-05 M, concentration(Ethanol) 0 to 0.2 M, Km(NAD+) 7.4e-06 M, Ki(NAD+) 9e-05 M, Vmax 1.417e-06 katal g^-1, concentration(NAD+) 0 to 0.0024 M, Vmax/Km(Ethanol) 0.065 katal M^-1 g^-1
  Ethanol + NAD+ => Acetaldehyde + H+ + NADH; tissue liver; rate law Michaelis-Menten; pH 7.5, 25 °C; Vmax 0.0001317 ± 2.333e-05 katal g^-1, Km(Ethanol) 0.036 ± 0.003 M, concentration(NAD+) 0.0048 M, concentration(Ethanol) 0.002 to 0.2 M, Vmax/Km(Ethanol) 0.003667 katal M^-1 g^-1
  NAD+ + Ethanol => H+ + NADH + Acetaldehyde; tissue liver; rate law Michaelis-Menten; pH 7.5, 25 °C; Km(NAD+) 0.00071 ± 0.00013 M, concentration(NAD+) 0 to 0.0048 M, concentration(Ethanol) 0.2 M, Ki(NAD+) 0.0023 ± 0.0003 M, Vmax 0.0001317 ± 2.333e-05 katal g^-1
  Ethanol + NAD+ => H+ + NADH + Acetaldehyde; tissue liver; rate law Michaelis-Menten; pH 7.5, 25 °C; concentration(NAD+) 0 to 0.0024 M, Km(NAD+) 0.00018 M, Ki(NAD+) 0.00034 M, concentration(Ethanol) 0.2 M, Vmax 0.0001433 katal g^-1
  NAD+ + Ethanol => Acetaldehyde + H+ + NADH; tissue liver; rate law Michaelis-Menten; pH 7.5, 25 °C; concentration(Ethanol) 0.2 M, Vmax 1.417e-06 katal g^-1, concentration(NAD+) 0 to 0.0024 M, Km(NAD+) 7.4e-06 M, Ki(NAD+) 9e-05 M
  Acetaldehyde + H+ + NADH => Ethanol + NAD+; tissue liver; rate law Michaelis-Menten; pH 7.5, 25 °C; Km(Acetaldehyde) 0.00024 M, concentration(Acetaldehyde) 0.001 to 0.02 M, Vmax 0.001633 katal g^-1, concentration(NADH) 0.0004 M
  Acetaldehyde + H+ + NADH => Ethanol + NAD+; tissue liver; rate law Michaelis-Menten; pH 7.5, 25 °C; concentration(NADH) 0.0004 M, concentration(Acetaldehyde) 0.001 to 0.02 M, Vmax 0.0001 katal g^-1, Km(Acetaldehyde) 8.5e-05 M
  NADH + H+ + Acetaldehyde => Ethanol + NAD+; tissue liver; rate law Michaelis-Menten; pH 7.5, 25 °C; concentration(NADH) 0 to 0.0024 M, Km(NADH) 0.000105 M, concentration(Acetaldehyde) 0.02 M, Vmax 0.001633 katal g^-1
  NADH + H+ + Acetaldehyde => Ethanol + NAD+; tissue liver; rate law Michaelis-Menten; pH 7.5, 25 °C; concentration(NADH) 0 to 0.0024 M, Vmax 0.0001 katal g^-1, concentration(Acetaldehyde) 0.02 M, Km(NADH) 6.4e-06 M
  Acetaldehyde + H+ + NADH => NAD+ + Ethanol; tissue liver; rate law Sequential ordered Bi Bi; pH 7.5, 25 °C; Km(NADH) 0.00026 ± 8.7e-05 M, concentration(NADH) 0 to 0.0004 M, concentration(Acetaldehyde) 0.001 to 0.02 M, Km(Acetaldehyde) 0.0034 ± 0.0015 M, Vmax 0.001067 ± 0.0003 katal g^-1
  Acetaldehyde + NADH + H+ => NAD+ + Ethanol; tissue liver; rate law Sequential ordered Bi Bi; pH 7.5, 25 °C; Km(NADH) 0.000105 M, Vmax 0.001633 katal g^-1, concentration(NADH) 0 to 0.0004 M, Km(Acetaldehyde) 0.00024 M, concentration(Acetaldehyde) 0.001 to 0.02 M
  NADH + H+ + Acetaldehyde => NAD+ + Ethanol; tissue liver; rate law Sequential ordered Bi Bi; pH 7.5, 25 °C; concentration(Acetaldehyde) 0.001 to 0.02 M, Km(Acetaldehyde) 8.5e-05 M, concentration(NADH) 0 to 0.0004 M, Km(NADH) 6.4e-06 M, Vmax 0.0001 katal g^-1
Homo sapiens: alcohol dehydrogenase (EC 1.1.1.1), ADH1B (P00325). Source: Physiological function and kinetic mechanism of human liver alcohol dehydrogenase as 5 beta-cholestane-3 alpha,7 alpha,12 alpha,26-tetrol dehydrogenase (PMID 6338006).
  H+ + Acetaldehyde + NADH => Ethanol + NAD+; tissue liver; inhibited by 1,10-Phenanthroline; rate law Inhibition; pH 7, 25 °C; concentration(1,10-Phenanthroline) 1e-06 to 0.1 M, concentration(NADH) 0.0002 M, Ki(1,10-Phenanthroline) 7.94e-05 M
  NADH + H+ + Acetaldehyde => Ethanol + NAD+; tissue liver; inhibited by Isobutyramide; rate law Competitive inhibition; pH 7, 25 °C; Ki(Isobutyramide) 0.002 M, concentration(NADH) 0.0002 M, concentration(Isobutyramide) 1e-06 to 0.1 M
  H+ + NADH + Acetaldehyde => Ethanol + NAD+; tissue liver; pH 7, 25 °C; kcat 58.4 s^-1
  NAD+ + Ethanol => NADH + Acetaldehyde + H+; tissue liver; pH 7, 25 °C; kcat 6.84 s^-1
Homo sapiens: alcohol dehydrogenase (EC 1.1.1.1), ADH1B (P00325). Source: Kinetic properties of human liver alcohol dehydrogenase: oxidation of alcohols by class I isoenzymes (PMID 6342669).
  Ethanol + NAD+ => H+ + NADH + Acetaldehyde; tissue liver; rate law Michaelis-Menten; pH 10, 25 °C; kcat/Km(Ethanol) 133.3 M^-1 s^-1, concentration(NAD+) 0.0024 M, kcat 0.1667 s^-1, Km(Ethanol) 0.0012 M
Homo sapiens: alcohol dehydrogenase (EC 1.1.1.1), ADH1B (P00325), ADH1C (P00326), ADH1B (P00325). Source: Kinetic properties of human liver alcohol dehydrogenase: oxidation of alcohols by class I isoenzymes (PMID 6342669).
  NAD+ + Ethanol => H+ + Acetaldehyde + NADH; tissue liver; rate law Michaelis-Menten; pH 10, 25 °C; kcat/Km(Ethanol) 2333 M^-1 s^-1, concentration(NAD+) 0.0024 M, kcat 2.5 s^-1, Km(Ethanol) 0.0011 M
  NAD+ + Ethanol => Acetaldehyde + NADH + H+; tissue liver; rate law Michaelis-Menten; pH 10, 25 °C; kcat 2 s^-1, Km(Ethanol) 0.0014 M, kcat/Km(Ethanol) 1500 M^-1 s^-1, concentration(NAD+) 0.0024 M

Reaction: NAD+ + Ethanol <-> NADH + H+ + Acetaldehyde (SABIO-RK)